Organism: Homo sapiens
Source: miRTarBase
Content: experimentally tested microRNA to target interactions; genes are those of the organism named

Weak evidence from HITS-CLIP, PMID 19536157 (6):
- ATP1A1 (ATPase Na+/K+ transporting subunit alpha 1)
- HRNR (hornerin)
- MPPE1 (metallophosphoesterase 1)
- PALM (paralemmin)
- TBC1D22B (TBC1 domain family member 22B)
- ZNF470 (zinc finger protein 470)

Weak evidence from HITS-CLIP, PMID 23313552 (5):
BRIX1 CAV1 CERK SF3B3 TRIOBP

Weak evidence from HITS-CLIP, PMID 23706177 (1):
CIITA

Weak evidence from HITS-CLIP, PMID 23824327 (5):
- YWHAZ (tyrosine 3-monooxygenase/tryptophan 5-monooxygenase activation protein zeta)
- TRAFD1 (TRAF-type zinc finger domain containing 1)
- CTDSPL (CTD small phosphatase like)
- IPCEF1 (interaction protein for cytohesin exchange factors 1)
- ANTXR1 (ANTXR cell adhesion molecule 1)

Weak evidence from PAR-CLIP, PMID 20371350 (3):
- DLC1 (DLC1 Rho GTPase activating protein)
- HMGB1 (high mobility group box 1)
- SCAMP4 (secretory carrier membrane protein 4)

Weak evidence from PAR-CLIP, PMID 21572407 (2):
DUSP28, SZRD1

Weak evidence from PAR-CLIP, PMID 22012620 (6):
- FGD6 (FYVE, RhoGEF and PH domain containing 6)
- LRATD2 (LRAT domain containing 2)
- MED28 (mediator complex subunit 28)
- SMPDL3B (sphingomyelin phosphodiesterase acid like 3B)
- SOD2 (superoxide dismutase 2)
- TAF1D (TATA-box binding protein associated factor, RNA polymerase I subunit D)

Weak evidence from PAR-CLIP, PMID 22100165 (1):
PLEKHG4B

Weak evidence from PAR-CLIP, PMID 23446348 (3):
ANKRD23 METRNL EMP1

Weak evidence from PAR-CLIP, PMID 23592263 (29):
SRSF1, MKNK2, ATG7, ALG9, BCAT1, PRRC2B, PTGES2, SCO1, BRSK1, PRRC2A, NUFIP2, DDX19B, SNAP23, TRIM28, BAZ2A, RNF111, AMD1, PHF12, KDM5B, MAZ, BTG2, SAA1, H2AC12, CHSY1, GTPBP10,
KCNH1, EXT2, BBC3, ZFAND2B

Weak evidence from PAR-CLIP, PMID 26701625 (19):
AGAP1, BCL2L1, CDKN1A, CFL1, EIF5A, FKBP8, FMNL3, GATAD2A, GIPC1, LARP1, MDFI, NUMA1, RANGAP1, REEP4, RNF187, SCGB2A2, SCML2, TOR2A, WDR45B

Weak evidence from PAR-CLIP, PMID 27292025 (5):
SOAT1, MED7, MRRF, TTYH2, AKR7A2

microRNA: hsa-miR-6753-5p
